1-Methyl-3-isobutylxanthine (part 8 of 34)
Homo sapiens, Comparative Toxicogenomics Database, MeSH D015056

- [INS protein co-treated with Dexamethasone co-treated with 1-Methyl-3-isobutylxanthine co-treated with Indomethacin co-treated with bisphenol F] results in decreased expression of CTNNBL1 mRNA (PMID 28628672)
- [INS protein co-treated with Dexamethasone co-treated with 1-Methyl-3-isobutylxanthine co-treated with Indomethacin co-treated with bisphenol A] results in increased expression of CTSC mRNA (PMID 28628672)
- [INS protein co-treated with Dexamethasone co-treated with 1-Methyl-3-isobutylxanthine co-treated with Indomethacin co-treated with bisphenol A] results in increased expression of CTSF mRNA (PMID 28628672)
- [INS protein co-treated with Dexamethasone co-treated with 1-Methyl-3-isobutylxanthine co-treated with Indomethacin co-treated with bisphenol A] results in increased expression of CTSH mRNA (PMID 28628672)
- [INS protein co-treated with Dexamethasone co-treated with 1-Methyl-3-isobutylxanthine co-treated with Indomethacin co-treated with bisphenol S] results in increased expression of CTSH mRNA (PMID 28628672)
- [INS protein co-treated with Dexamethasone co-treated with 1-Methyl-3-isobutylxanthine co-treated with Indomethacin co-treated with bisphenol S] results in decreased expression of CTTNBP2NL mRNA (PMID 28628672)
- [INS protein co-treated with Dexamethasone co-treated with 1-Methyl-3-isobutylxanthine co-treated with Indomethacin co-treated with bisphenol A] results in decreased expression of CUL4B mRNA (PMID 28628672)
- [INS protein co-treated with Dexamethasone co-treated with 1-Methyl-3-isobutylxanthine co-treated with Indomethacin co-treated with bisphenol F] results in decreased expression of CUL9 mRNA (PMID 28628672)
- [INS protein co-treated with Dexamethasone co-treated with 1-Methyl-3-isobutylxanthine co-treated with Indomethacin co-treated with bisphenol S] results in decreased expression of CUL9 mRNA (PMID 28628672)
- [INS protein co-treated with Dexamethasone co-treated with 1-Methyl-3-isobutylxanthine co-treated with Indomethacin co-treated with bisphenol A] results in increased expression of CUTC mRNA (PMID 28628672)
- [INS protein co-treated with Dexamethasone co-treated with 1-Methyl-3-isobutylxanthine co-treated with Indomethacin co-treated with bisphenol F] results in decreased expression of CWC25 mRNA (PMID 28628672)
- [INS protein co-treated with Dexamethasone co-treated with 1-Methyl-3-isobutylxanthine co-treated with Indomethacin co-treated with bisphenol F] results in increased expression of CWC27 mRNA (PMID 28628672)
- [INS protein co-treated with Dexamethasone co-treated with 1-Methyl-3-isobutylxanthine co-treated with Indomethacin co-treated with bisphenol F] results in increased expression of CWF19L1 mRNA (PMID 28628672)
- [INS protein co-treated with Dexamethasone co-treated with 1-Methyl-3-isobutylxanthine co-treated with Indomethacin co-treated with bisphenol A] results in increased expression of CXCL12 mRNA (PMID 28628672)
- [INS protein co-treated with Dexamethasone co-treated with 1-Methyl-3-isobutylxanthine co-treated with Indomethacin co-treated with bisphenol A] results in decreased expression of CXCL2 mRNA (PMID 28628672)
- [INS protein co-treated with Dexamethasone co-treated with 1-Methyl-3-isobutylxanthine co-treated with Indomethacin co-treated with bisphenol F] results in decreased expression of CXCL2 mRNA (PMID 28628672)
- [INS protein co-treated with Dexamethasone co-treated with 1-Methyl-3-isobutylxanthine co-treated with Indomethacin co-treated with bisphenol S] results in increased expression of CXCL2 mRNA (PMID 28628672)
- [INS protein co-treated with Dexamethasone co-treated with 1-Methyl-3-isobutylxanthine co-treated with Indomethacin co-treated with bisphenol F] results in decreased expression of CXCL3 mRNA (PMID 28628672)
- [INS protein co-treated with Dexamethasone co-treated with 1-Methyl-3-isobutylxanthine co-treated with Indomethacin co-treated with bisphenol A] results in decreased expression of CXCL5 mRNA (PMID 28628672)
- [INS protein co-treated with Dexamethasone co-treated with 1-Methyl-3-isobutylxanthine co-treated with Indomethacin co-treated with bisphenol F] results in decreased expression of CXCL5 mRNA (PMID 28628672)
- [INS protein co-treated with Dexamethasone co-treated with 1-Methyl-3-isobutylxanthine co-treated with Indomethacin co-treated with bisphenol A] results in decreased expression of CXCL8 mRNA (PMID 28628672)
- [INS protein co-treated with Dexamethasone co-treated with 1-Methyl-3-isobutylxanthine co-treated with Indomethacin co-treated with bisphenol A] results in decreased expression of CXORF38 mRNA (PMID 28628672)
- [INS protein co-treated with Dexamethasone co-treated with 1-Methyl-3-isobutylxanthine co-treated with Indomethacin co-treated with bisphenol F] results in decreased expression of CXORF38 mRNA (PMID 28628672)
- [INS protein co-treated with Dexamethasone co-treated with 1-Methyl-3-isobutylxanthine co-treated with Indomethacin co-treated with bisphenol S] results in decreased expression of CXXC1 mRNA (PMID 28628672)
- [INS protein co-treated with Dexamethasone co-treated with 1-Methyl-3-isobutylxanthine co-treated with Indomethacin co-treated with bisphenol A] results in decreased expression of CXXC5 mRNA (PMID 28628672)
- [INS protein co-treated with Dexamethasone co-treated with 1-Methyl-3-isobutylxanthine co-treated with Indomethacin co-treated with bisphenol S] results in decreased expression of CYB561 mRNA (PMID 28628672)
- [INS protein co-treated with Dexamethasone co-treated with 1-Methyl-3-isobutylxanthine co-treated with Indomethacin co-treated with bisphenol A] results in increased expression of CYB561A3 mRNA (PMID 28628672)
- [INS protein co-treated with Dexamethasone co-treated with 1-Methyl-3-isobutylxanthine co-treated with Indomethacin] results in increased expression of CYB5A mRNA (PMID 28628672)
- [INS protein co-treated with Dexamethasone co-treated with 1-Methyl-3-isobutylxanthine co-treated with Indomethacin co-treated with bisphenol A] results in increased expression of CYB5D2 mRNA (PMID 28628672)
- [INS protein co-treated with Dexamethasone co-treated with 1-Methyl-3-isobutylxanthine co-treated with Indomethacin co-treated with bisphenol F] results in increased expression of CYB5D2 mRNA (PMID 28628672)
- [INS protein co-treated with Dexamethasone co-treated with 1-Methyl-3-isobutylxanthine co-treated with Indomethacin co-treated with bisphenol F] results in increased expression of CYB5R1 mRNA (PMID 28628672)
- [INS protein co-treated with Dexamethasone co-treated with 1-Methyl-3-isobutylxanthine co-treated with Indomethacin co-treated with bisphenol F] results in increased expression of CYB5R3 mRNA (PMID 28628672)
- [IFNG protein co-treated with bisphenol AF] inhibits the reaction [[INS protein co-treated with 1-Methyl-3-isobutylxanthine co-treated with Dexamethasone co-treated with Rosiglitazone] results in increased expression of CYCS protein] (PMID 31596606)
- [INS protein co-treated with 1-Methyl-3-isobutylxanthine co-treated with Dexamethasone co-treated with Rosiglitazone] results in increased expression of CYCS protein (PMID 31596606)
- 1-Methyl-3-isobutylxanthine inhibits the reaction [Atrazine inhibits the reaction [FSHB protein results in increased expression of CYP19A1 mRNA]] (PMID 28859905)
- 1-Methyl-3-isobutylxanthine inhibits the reaction [T-2 Toxin inhibits the reaction [FSHB protein results in increased expression of CYP19A1 mRNA]] (PMID 30951242)
- [INS protein co-treated with Dexamethasone co-treated with 1-Methyl-3-isobutylxanthine co-treated with Indomethacin co-treated with bisphenol S] results in decreased expression of CYP1B1 mRNA (PMID 28628672)
- [INS protein co-treated with Dexamethasone co-treated with 1-Methyl-3-isobutylxanthine co-treated with Indomethacin co-treated with bisphenol A] results in increased expression of CYP4B1 mRNA (PMID 28628672)
- [INS protein co-treated with Dexamethasone co-treated with 1-Methyl-3-isobutylxanthine co-treated with Indomethacin co-treated with bisphenol S] results in increased expression of CYP51A1 mRNA (PMID 28628672)
- [INS protein co-treated with Dexamethasone co-treated with 1-Methyl-3-isobutylxanthine co-treated with Indomethacin co-treated with bisphenol A] results in increased expression of CYP7B1 mRNA (PMID 28628672)
- [INS protein co-treated with Dexamethasone co-treated with 1-Methyl-3-isobutylxanthine co-treated with Indomethacin co-treated with bisphenol S] results in increased expression of CYP7B1 mRNA (PMID 28628672)
- [INS protein co-treated with Dexamethasone co-treated with 1-Methyl-3-isobutylxanthine co-treated with Indomethacin co-treated with bisphenol F] results in increased expression of CYRIB mRNA (PMID 28628672)
- [INS protein co-treated with Dexamethasone co-treated with 1-Methyl-3-isobutylxanthine co-treated with Indomethacin co-treated with bisphenol F] results in increased expression of CYSTM1 mRNA (PMID 28628672)
- [INS protein co-treated with Dexamethasone co-treated with 1-Methyl-3-isobutylxanthine co-treated with Indomethacin co-treated with bisphenol S] results in increased expression of CYSTM1 mRNA (PMID 28628672)
- [INS protein co-treated with Dexamethasone co-treated with 1-Methyl-3-isobutylxanthine co-treated with Indomethacin co-treated with bisphenol S] results in increased expression of CYTOR mRNA (PMID 28628672)
- [INS protein co-treated with Dexamethasone co-treated with 1-Methyl-3-isobutylxanthine co-treated with Indomethacin co-treated with bisphenol A] results in decreased expression of D2HGDH mRNA (PMID 28628672)
- [INS protein co-treated with Dexamethasone co-treated with 1-Methyl-3-isobutylxanthine co-treated with Indomethacin co-treated with bisphenol F] results in decreased expression of D2HGDH mRNA (PMID 28628672)
- [INS protein co-treated with Dexamethasone co-treated with 1-Methyl-3-isobutylxanthine co-treated with Indomethacin co-treated with bisphenol S] results in decreased expression of D2HGDH mRNA (PMID 28628672)
- [INS protein co-treated with Dexamethasone co-treated with 1-Methyl-3-isobutylxanthine co-treated with Indomethacin co-treated with bisphenol F] results in increased expression of DAAM2 mRNA (PMID 28628672)
- [INS protein co-treated with Dexamethasone co-treated with 1-Methyl-3-isobutylxanthine co-treated with Indomethacin] results in decreased expression of DACT1 mRNA (PMID 28628672)
- [INS protein co-treated with Dexamethasone co-treated with 1-Methyl-3-isobutylxanthine co-treated with Indomethacin co-treated with bisphenol F] results in increased expression of DAD1 mRNA (PMID 28628672)
- [INS protein co-treated with Dexamethasone co-treated with 1-Methyl-3-isobutylxanthine co-treated with Indomethacin co-treated with bisphenol F] results in increased expression of DAGLB mRNA (PMID 28628672)
- [INS protein co-treated with Dexamethasone co-treated with 1-Methyl-3-isobutylxanthine co-treated with Indomethacin co-treated with bisphenol F] results in increased expression of DAP mRNA (PMID 28628672)
- [INS protein co-treated with Dexamethasone co-treated with 1-Methyl-3-isobutylxanthine co-treated with Indomethacin co-treated with bisphenol A] results in decreased expression of DBF4B mRNA (PMID 28628672)
- [INS protein co-treated with Dexamethasone co-treated with 1-Methyl-3-isobutylxanthine co-treated with Indomethacin co-treated with bisphenol S] results in increased expression of DCAKD mRNA (PMID 28628672)
- [INS protein co-treated with Dexamethasone co-treated with 1-Methyl-3-isobutylxanthine co-treated with Indomethacin co-treated with bisphenol A] results in increased expression of DCN mRNA (PMID 28628672)
- [INS protein co-treated with Dexamethasone co-treated with 1-Methyl-3-isobutylxanthine co-treated with Indomethacin co-treated with bisphenol F] results in decreased expression of DCP1A mRNA (PMID 28628672)
- [INS protein co-treated with Dexamethasone co-treated with 1-Methyl-3-isobutylxanthine co-treated with Indomethacin co-treated with bisphenol F] results in decreased expression of DCTD mRNA (PMID 28628672)
- [INS protein co-treated with Dexamethasone co-treated with 1-Methyl-3-isobutylxanthine co-treated with Indomethacin co-treated with bisphenol A] results in increased expression of DCUN1D3 mRNA (PMID 28628672)
- [INS protein co-treated with Dexamethasone co-treated with 1-Methyl-3-isobutylxanthine co-treated with Indomethacin co-treated with bisphenol S] results in increased expression of DCUN1D4 mRNA (PMID 28628672)
- [INS protein co-treated with Dexamethasone co-treated with 1-Methyl-3-isobutylxanthine co-treated with Indomethacin co-treated with bisphenol F] results in increased expression of DCXR mRNA (PMID 28628672)
- [INS protein co-treated with Dexamethasone co-treated with 1-Methyl-3-isobutylxanthine co-treated with Indomethacin co-treated with bisphenol S] results in increased expression of DDA1 mRNA (PMID 28628672)
- [INS protein co-treated with Dexamethasone co-treated with 1-Methyl-3-isobutylxanthine co-treated with Indomethacin co-treated with bisphenol S] results in increased expression of DDIT3 mRNA (PMID 28628672)
- [INS protein co-treated with Dexamethasone co-treated with 1-Methyl-3-isobutylxanthine co-treated with Indomethacin co-treated with bisphenol S] results in increased expression of DDN mRNA (PMID 28628672)
- [INS protein co-treated with Dexamethasone co-treated with 1-Methyl-3-isobutylxanthine co-treated with Indomethacin co-treated with bisphenol F] results in increased expression of DDR1 mRNA (PMID 28628672)
- [INS protein co-treated with Dexamethasone co-treated with 1-Methyl-3-isobutylxanthine co-treated with Indomethacin co-treated with bisphenol A] results in decreased expression of DDX11 mRNA (PMID 28628672)
- [INS protein co-treated with Dexamethasone co-treated with 1-Methyl-3-isobutylxanthine co-treated with Indomethacin co-treated with bisphenol A] results in decreased expression of DDX17 mRNA (PMID 28628672)
- [INS protein co-treated with Dexamethasone co-treated with 1-Methyl-3-isobutylxanthine co-treated with Indomethacin co-treated with bisphenol S] results in decreased expression of DDX17 mRNA (PMID 28628672)
- [INS protein co-treated with Dexamethasone co-treated with 1-Methyl-3-isobutylxanthine co-treated with Indomethacin co-treated with bisphenol F] results in decreased expression of DDX19B mRNA (PMID 28628672)
- [INS protein co-treated with Dexamethasone co-treated with 1-Methyl-3-isobutylxanthine co-treated with Indomethacin co-treated with bisphenol F] results in decreased expression of DDX23 mRNA (PMID 28628672)
- [INS protein co-treated with Dexamethasone co-treated with 1-Methyl-3-isobutylxanthine co-treated with Indomethacin co-treated with bisphenol A] results in decreased expression of DDX39A mRNA (PMID 28628672)
- [INS protein co-treated with Dexamethasone co-treated with 1-Methyl-3-isobutylxanthine co-treated with Indomethacin co-treated with bisphenol A] results in decreased expression of DDX5 mRNA (PMID 28628672)
- [INS protein co-treated with Dexamethasone co-treated with 1-Methyl-3-isobutylxanthine co-treated with Indomethacin co-treated with bisphenol F] results in decreased expression of DDX5 mRNA (PMID 28628672)
- [INS protein co-treated with Dexamethasone co-treated with 1-Methyl-3-isobutylxanthine co-treated with Indomethacin co-treated with bisphenol F] results in increased expression of DDX6 mRNA (PMID 28628672)
- [INS protein co-treated with Dexamethasone co-treated with 1-Methyl-3-isobutylxanthine co-treated with Indomethacin co-treated with bisphenol A] results in increased expression of DECR1 mRNA (PMID 28628672)
- [INS protein co-treated with Dexamethasone co-treated with 1-Methyl-3-isobutylxanthine co-treated with Indomethacin co-treated with bisphenol A] results in decreased expression of DEF8 mRNA (PMID 28628672)
- [INS protein co-treated with Dexamethasone co-treated with 1-Methyl-3-isobutylxanthine co-treated with Indomethacin co-treated with bisphenol F] results in increased expression of DEFB104B mRNA (PMID 28628672)
- [INS protein co-treated with Dexamethasone co-treated with 1-Methyl-3-isobutylxanthine co-treated with Indomethacin co-treated with bisphenol S] results in decreased expression of DEFB4A mRNA (PMID 28628672)
- [INS protein co-treated with Dexamethasone co-treated with 1-Methyl-3-isobutylxanthine co-treated with Indomethacin co-treated with bisphenol A] results in increased expression of DENND10 mRNA (PMID 28628672)
- [INS protein co-treated with Dexamethasone co-treated with 1-Methyl-3-isobutylxanthine co-treated with Indomethacin co-treated with bisphenol S] results in increased expression of DENND10 mRNA (PMID 28628672)
- [INS protein co-treated with Dexamethasone co-treated with 1-Methyl-3-isobutylxanthine co-treated with Indomethacin co-treated with bisphenol A] results in increased expression of DENND1B mRNA (PMID 28628672)
- [INS protein co-treated with Dexamethasone co-treated with 1-Methyl-3-isobutylxanthine co-treated with Indomethacin co-treated with bisphenol F] results in increased expression of DENND1B mRNA (PMID 28628672)
- [INS protein co-treated with Dexamethasone co-treated with 1-Methyl-3-isobutylxanthine co-treated with Indomethacin co-treated with bisphenol A] results in increased expression of DENND2A mRNA (PMID 28628672)
- [INS protein co-treated with Dexamethasone co-treated with 1-Methyl-3-isobutylxanthine co-treated with Indomethacin co-treated with bisphenol A] results in decreased expression of DENND3 mRNA (PMID 28628672)
- [INS protein co-treated with Dexamethasone co-treated with 1-Methyl-3-isobutylxanthine co-treated with Indomethacin co-treated with bisphenol F] results in decreased expression of DENND3 mRNA (PMID 28628672)
- [INS protein co-treated with Dexamethasone co-treated with 1-Methyl-3-isobutylxanthine co-treated with Indomethacin co-treated with bisphenol S] results in decreased expression of DENND3 mRNA (PMID 28628672)
- [INS protein co-treated with Dexamethasone co-treated with 1-Methyl-3-isobutylxanthine co-treated with Indomethacin co-treated with bisphenol A] results in decreased expression of DENND4C mRNA (PMID 28628672)
- [INS protein co-treated with Dexamethasone co-treated with 1-Methyl-3-isobutylxanthine co-treated with Indomethacin co-treated with bisphenol A] results in decreased expression of DEPDC1 mRNA (PMID 28628672)
- [INS protein co-treated with Dexamethasone co-treated with 1-Methyl-3-isobutylxanthine co-treated with Indomethacin co-treated with bisphenol A] results in increased expression of DEPP1 mRNA (PMID 28628672)
- [INS protein co-treated with Dexamethasone co-treated with 1-Methyl-3-isobutylxanthine co-treated with Indomethacin co-treated with bisphenol F] results in increased expression of DEPP1 mRNA (PMID 28628672)
- [INS protein co-treated with Dexamethasone co-treated with 1-Methyl-3-isobutylxanthine co-treated with Indomethacin co-treated with bisphenol S] results in increased expression of DEPP1 mRNA (PMID 28628672)
- [INS protein co-treated with Dexamethasone co-treated with 1-Methyl-3-isobutylxanthine co-treated with Indomethacin co-treated with bisphenol A] results in increased expression of DEPTOR mRNA (PMID 28628672)
- [INS protein co-treated with Dexamethasone co-treated with 1-Methyl-3-isobutylxanthine co-treated with Indomethacin co-treated with bisphenol F] results in increased expression of DEPTOR mRNA (PMID 28628672)
- [INS protein co-treated with Dexamethasone co-treated with 1-Methyl-3-isobutylxanthine co-treated with Indomethacin co-treated with bisphenol A] results in increased expression of DERL2 mRNA (PMID 28628672)
- [INS protein co-treated with Dexamethasone co-treated with 1-Methyl-3-isobutylxanthine co-treated with Indomethacin co-treated with bisphenol F] results in decreased expression of DFFB mRNA (PMID 28628672)
- [INS protein co-treated with Dexamethasone co-treated with 1-Methyl-3-isobutylxanthine co-treated with Indomethacin co-treated with bisphenol A] results in decreased expression of DGAT2 mRNA (PMID 28628672)
- [INS protein co-treated with Dexamethasone co-treated with 1-Methyl-3-isobutylxanthine co-treated with Indomethacin co-treated with bisphenol F] results in decreased expression of DGAT2 mRNA (PMID 28628672)
- [INS protein co-treated with Dexamethasone co-treated with 1-Methyl-3-isobutylxanthine co-treated with Indomethacin] results in increased expression of DGAT2 mRNA (PMID 28628672)
- [INS protein co-treated with Dexamethasone co-treated with 1-Methyl-3-isobutylxanthine co-treated with Indomethacin co-treated with bisphenol A] results in increased expression of DGCR2 mRNA (PMID 28628672)
- [INS protein co-treated with Dexamethasone co-treated with 1-Methyl-3-isobutylxanthine co-treated with Indomethacin co-treated with bisphenol F] results in increased expression of DGCR2 mRNA (PMID 28628672)
- [INS protein co-treated with Dexamethasone co-treated with 1-Methyl-3-isobutylxanthine co-treated with Indomethacin co-treated with bisphenol A] results in increased expression of DGCR6L mRNA (PMID 28628672)
- [INS protein co-treated with Dexamethasone co-treated with 1-Methyl-3-isobutylxanthine co-treated with Indomethacin co-treated with bisphenol F] results in increased expression of DGKA mRNA (PMID 28628672)
- [INS protein co-treated with Dexamethasone co-treated with 1-Methyl-3-isobutylxanthine co-treated with Indomethacin] results in increased expression of DHCR24 mRNA (PMID 28628672)
- [INS protein co-treated with Dexamethasone co-treated with 1-Methyl-3-isobutylxanthine co-treated with Indomethacin co-treated with bisphenol F] results in increased expression of DHFR2 mRNA (PMID 28628672)
- [INS protein co-treated with Dexamethasone co-treated with 1-Methyl-3-isobutylxanthine co-treated with Indomethacin co-treated with bisphenol A] results in increased expression of DHRS3 mRNA (PMID 28628672)
- [INS protein co-treated with Dexamethasone co-treated with 1-Methyl-3-isobutylxanthine co-treated with Indomethacin co-treated with bisphenol S] results in increased expression of DHRS4-AS1 mRNA (PMID 28628672)
- [INS protein co-treated with Dexamethasone co-treated with 1-Methyl-3-isobutylxanthine co-treated with Indomethacin co-treated with bisphenol S] results in increased expression of DHRS7 mRNA (PMID 28628672)
- [INS protein co-treated with Dexamethasone co-treated with 1-Methyl-3-isobutylxanthine co-treated with Indomethacin co-treated with bisphenol F] results in decreased expression of DHX37 mRNA (PMID 28628672)
- [INS protein co-treated with Dexamethasone co-treated with 1-Methyl-3-isobutylxanthine co-treated with Indomethacin co-treated with bisphenol S] results in decreased expression of DHX37 mRNA (PMID 28628672)
- [INS protein co-treated with Dexamethasone co-treated with 1-Methyl-3-isobutylxanthine co-treated with Indomethacin co-treated with bisphenol F] results in decreased expression of DHX38 mRNA (PMID 28628672)
- [INS protein co-treated with Dexamethasone co-treated with 1-Methyl-3-isobutylxanthine co-treated with Indomethacin co-treated with bisphenol F] results in increased expression of DHX58 mRNA (PMID 28628672)
- [INS protein co-treated with Dexamethasone co-treated with 1-Methyl-3-isobutylxanthine co-treated with Indomethacin co-treated with bisphenol S] results in decreased expression of DIAPH1 mRNA (PMID 28628672)
- [INS protein co-treated with Dexamethasone co-treated with 1-Methyl-3-isobutylxanthine co-treated with Indomethacin co-treated with bisphenol S] results in decreased expression of DIAPH3 mRNA (PMID 28628672)
- [INS protein co-treated with Dexamethasone co-treated with 1-Methyl-3-isobutylxanthine co-treated with Indomethacin co-treated with bisphenol S] results in decreased expression of DIDO1 mRNA (PMID 28628672)
- [INS protein co-treated with Dexamethasone co-treated with 1-Methyl-3-isobutylxanthine co-treated with Indomethacin co-treated with bisphenol A] results in increased expression of DIO2 mRNA (PMID 28628672)
- [INS protein co-treated with Dexamethasone co-treated with 1-Methyl-3-isobutylxanthine co-treated with Indomethacin co-treated with bisphenol F] results in increased expression of DIO2 mRNA (PMID 28628672)
- [INS protein co-treated with Dexamethasone co-treated with 1-Methyl-3-isobutylxanthine co-treated with Indomethacin co-treated with bisphenol A] results in decreased expression of DIRAS1 mRNA (PMID 28628672)
- [INS protein co-treated with Dexamethasone co-treated with 1-Methyl-3-isobutylxanthine co-treated with Indomethacin] results in decreased expression of DIRAS1 mRNA (PMID 28628672)
- [INS protein co-treated with Dexamethasone co-treated with 1-Methyl-3-isobutylxanthine co-treated with Indomethacin co-treated with bisphenol F] results in increased expression of DKK3 mRNA (PMID 28628672)
- [INS protein co-treated with Dexamethasone co-treated with 1-Methyl-3-isobutylxanthine co-treated with Indomethacin co-treated with bisphenol A] affects the expression of DLC1 mRNA (PMID 28628672)
- [INS protein co-treated with Dexamethasone co-treated with 1-Methyl-3-isobutylxanthine co-treated with Indomethacin co-treated with bisphenol F] results in decreased expression of DLG1 mRNA (PMID 28628672)
- [INS protein co-treated with Dexamethasone co-treated with 1-Methyl-3-isobutylxanthine co-treated with Indomethacin co-treated with bisphenol A] results in decreased expression of DLG4 mRNA (PMID 28628672)
- [INS protein co-treated with Dexamethasone co-treated with 1-Methyl-3-isobutylxanthine co-treated with Indomethacin co-treated with bisphenol S] results in decreased expression of DLG4 mRNA (PMID 28628672)
- [INS protein co-treated with Dexamethasone co-treated with 1-Methyl-3-isobutylxanthine co-treated with Indomethacin co-treated with bisphenol F] results in decreased expression of DLGAP4 mRNA (PMID 28628672)
- [INS protein co-treated with Dexamethasone co-treated with 1-Methyl-3-isobutylxanthine co-treated with Indomethacin co-treated with bisphenol S] results in decreased expression of DLGAP4 mRNA (PMID 28628672)
- [INS protein co-treated with Dexamethasone co-treated with 1-Methyl-3-isobutylxanthine co-treated with Indomethacin co-treated with bisphenol A] results in increased expression of DMAP1 mRNA (PMID 28628672)
- [INS protein co-treated with Dexamethasone co-treated with 1-Methyl-3-isobutylxanthine co-treated with Indomethacin] results in decreased expression of DMKN mRNA (PMID 28628672)
- [INS protein co-treated with Dexamethasone co-treated with 1-Methyl-3-isobutylxanthine co-treated with Indomethacin co-treated with bisphenol A] results in decreased expression of DMTF1 mRNA (PMID 28628672)
- [INS protein co-treated with Dexamethasone co-treated with 1-Methyl-3-isobutylxanthine co-treated with Indomethacin co-treated with bisphenol F] results in decreased expression of DMTF1 mRNA (PMID 28628672)
- [INS protein co-treated with Dexamethasone co-treated with 1-Methyl-3-isobutylxanthine co-treated with Indomethacin co-treated with bisphenol A] results in increased expression of DNAAF11 mRNA (PMID 28628672)
- [INS protein co-treated with Dexamethasone co-treated with 1-Methyl-3-isobutylxanthine co-treated with Indomethacin co-treated with bisphenol A] results in increased expression of DNAAF19 mRNA (PMID 28628672)
- [INS protein co-treated with Dexamethasone co-treated with 1-Methyl-3-isobutylxanthine co-treated with Indomethacin co-treated with bisphenol F] results in increased expression of DNAAF19 mRNA (PMID 28628672)
- [INS protein co-treated with Dexamethasone co-treated with 1-Methyl-3-isobutylxanthine co-treated with Indomethacin co-treated with bisphenol F] results in decreased expression of DNAAF5 mRNA (PMID 28628672)
- [INS protein co-treated with Dexamethasone co-treated with 1-Methyl-3-isobutylxanthine co-treated with Indomethacin co-treated with bisphenol S] results in decreased expression of DNAAF5 mRNA (PMID 28628672)
- [INS protein co-treated with Dexamethasone co-treated with 1-Methyl-3-isobutylxanthine co-treated with Indomethacin co-treated with bisphenol A] results in decreased expression of DNAH1 mRNA (PMID 28628672)
- [INS protein co-treated with Dexamethasone co-treated with 1-Methyl-3-isobutylxanthine co-treated with Indomethacin co-treated with bisphenol F] results in decreased expression of DNAH1 mRNA (PMID 28628672)
- [INS protein co-treated with Dexamethasone co-treated with 1-Methyl-3-isobutylxanthine co-treated with Indomethacin co-treated with bisphenol S] results in decreased expression of DNAH11 mRNA (PMID 28628672)
- [INS protein co-treated with Dexamethasone co-treated with 1-Methyl-3-isobutylxanthine co-treated with Indomethacin co-treated with bisphenol A] results in increased expression of DNAH2 mRNA (PMID 28628672)
- [INS protein co-treated with Dexamethasone co-treated with 1-Methyl-3-isobutylxanthine co-treated with Indomethacin co-treated with bisphenol F] results in decreased expression of DNAJA1 mRNA (PMID 28628672)
- [INS protein co-treated with Dexamethasone co-treated with 1-Methyl-3-isobutylxanthine co-treated with Indomethacin co-treated with bisphenol A] results in increased expression of DNAJA4 mRNA (PMID 28628672)
- [INS protein co-treated with Dexamethasone co-treated with 1-Methyl-3-isobutylxanthine co-treated with Indomethacin co-treated with bisphenol F] results in increased expression of DNAJA4 mRNA (PMID 28628672)
- [INS protein co-treated with Dexamethasone co-treated with 1-Methyl-3-isobutylxanthine co-treated with Indomethacin co-treated with bisphenol S] results in increased expression of DNAJB1 mRNA (PMID 28628672)
- [INS protein co-treated with Dexamethasone co-treated with 1-Methyl-3-isobutylxanthine co-treated with Indomethacin co-treated with bisphenol A] results in increased expression of DNAJB5 mRNA (PMID 28628672)
- [INS protein co-treated with Dexamethasone co-treated with 1-Methyl-3-isobutylxanthine co-treated with Indomethacin co-treated with bisphenol A] results in increased expression of DNAJB9 mRNA (PMID 28628672)
